Automatic matches of the figure's words to Homo sapiens gene names (unchecked): CIT, DAP, MAL

Caption: The proposed relationships of amphotericin biosynthesis with relevant metabolic pathways in S. nodosus. The key metabolic pathways were marked by red, including central carbon metabolism, fatty acids metabolism, purine metabolism and one carbon pool by folate. EMP Embden–Meyerhof–Parnas pathway, TCA tricarboxylic acid cycle, Glu glucose, G6P glucose 6-phosphate, F6P fructose 6-phosphate, G3P glucose 3-phosphate, G2P glucose 2-phosphate, PEP phosphoenolpyruvate, Pyr pyruvate, CIT citrate, ISO-CIT iso-citrate, AKG α-ketoglutarate, SUC-CoA succiny-CoA, SUC succinate, FUM fumaric acid, MAL malic acid, OAA oxalacetic acid, Lac lactate, Ser serine, Gly glycine, Cys cysteine, Glu glutamic, Gsh glutathione, Asp aspartic, Dap diaminopimelate, Lys lysine, His histidine, THF tetrahydrofolic, Met methionine, SAM S-adenosine methionine, SAH S-adenosyl-l-homocysteine, PRPP 5-Phospho-alpha-d-ribose-1-diphosphate, PR-AMP phosphoribosyl-adenosine monophosphate, GAR glycinamide ribonucleotide, FGAR formyl-glycinamide ribonucleotide, FGAM formyl glycinamidine ribonucleotide, AIR 5-aminoimidazole ribonucleotide, AICAR 5-aminoimidazole-4-carboxamide ribonucleotide
Paper: Comparative metabolomics analysis of amphotericin B high-yield mechanism for metabolic engineering. Bo Zhang, et al. Microb Cell Fact. 2021;20:66. PMC7945361, F6
Pathway figure: Proposed relationships of amphotericin biosynthesis with relevant metabolic pathways in S
